Ligand: JMV458
Type: peptide

Targets:
- NTS1 receptor [NTSR1] (agonist, full agonist; pKi 8.8; human; PMID 11723247)
- NTS2 receptor [NTSR2] (agonist, full agonist; pKi 8.7; human; PMID 11723247)